The Artificial Liposome Compartment with Size Exclusion Molecular Transport (ALC-SET) Family (TC 1.D.231)
============================================================

Transporter Classification Database family. Class 1: Channels/Pores; subclass 1.D: Non-Ribosomally Synthesized Channels.

The Artificial Liposome Compartment with Size Exclusion Molecular Transport (ALC-SET) Family Efficient material production and diagnostics require features required for an artificial compartment are that it isolates the interior from the external environment while being further functionalized to control the transport of target chemicals to regulate the interior concentration of both substrate and reaction products. Zhang et al. 2023 have constructed an artificial compartment with a size-selective molecular transport function by using a DNA origami-guided liposome prepared by modifying the method reported by Perrault et al. This completely isolates the liposome interior, including the DNA origami skeleton, from the external environment and allows the assembly of a defined number of molecules of interest inside and/or outside the compartment. By incorporating a bacterial membrane protein, OmpF of E. coli into the liposome, the resulting artificial compartment transports only the molecule of interest with a molecular weight below 600 Da from the external environment into the interior of the compartment.